Mathematical model for strigolactone biosynthesis in plants
A mathematical model for strigolactone biosynthesis in plants. Abel Lucido, et al. Front Plant Sci. 2022;13:979162. PMC9480829, F1

Alternative pathways for the biosynthesis of strigolactones in cereals. (A) Biosynthetic pathway of strigolactones from all-trans-β –carotene (BCAR) to be catalyzed by D27 to produce 9-cis-β –carotene (CISB). Then CCD7 will catalyze CISB to obtain 9-cis-β –apo-10′-carotenal (CTNL), which will be further catalyzed to carlactone (CL) by CCD8. (B) Then we assume that MAX1 will catalyze CL to produce orobanchol-type (ORO) and strigol-type (STR). (C) CL is further catalyzed by MAX1 to carlactonic acid (CLA). CLA is converted and distributed to 4-deoxyorobanchol (DO) by MAX1 and ORO and 5-deoxystrigol (5DS) by ABA. Then DO is further converted into orobanchol. The boxes represent metabolite concentration, and the arrows are enzyme reactions, where the substrate (beginning of the arrow) transforms into a product (end of the arrow). Solid arrows indicate experimentally confirmed enzymes involved in the catalysis. Dashed arrows indicate the maize enzyme with the highest homology to those catalyzing the reaction in other cereals. Model AB (AC) couples modules A and B (C). Parameters: influx of BCAR (k0), proportion of orobanchol-type (ω), turnover number (kcati), Michaelis-Menten’s constant (KMi) with respect to enzyme concentration i = D27, CCD7, CCD8, MAX1, ABA.
